McbR regulon
Corynebacterium aurimucosum ATCC 700975, RegPrecise 3

Biological process: Methionine biosynthesis
Effector: S-adenosylmethionine; S-adenosylhomocysteine
Regulator family: TetR
Regulator locus tag: cauri_2422
Regulog: McbR - Corynebacteriaceae
Regulator type: Transcription factor
Regulation mode: repressor
Size: 28 genes in 15 operons
Method: comparative genomics reconstruction; positions are relative to the first gene's start codon

Regulated operons:
- cysK-cysE. Site: TATACCACTCAGTCTA at -74 (score 4.8). Genes: cysK (cauri_2144): Cysteine synthase (EC 2.5.1.47); cysE (cauri_2145): Serine acetyltransferase (EC 2.3.1.30).
- cysI. Site: AAGACTGCTTTGTCTG at -65 (score 4.4). Genes: cysI (cauri_0665): Ferredoxin--sulfite reductase, actinobacterial type (EC 1.8.7.1).
- metY-metX. Sites: CCAACCGCTCGGTCTA at -92 (score 4.2); TGAACCGCTTGGTCTA at -27 (score 4.8). Genes: metY (cauri_0513): O-acetylhomoserine sulfhydrylase (EC 2.5.1.49) / O-succinylhomoserine sulfhydrylase (EC 2.5.1.48); metX (cauri_0512): Homoserine O-acetyltransferase (EC 2.3.1.31).
- cysH-cysD-cysN. Site: TAGTCCGCTCGGTTCA at -115 (score 4.2). Genes: cysH (cauri_2335): Adenylyl-sulfate reductase [thioredoxin] (EC 1.8.4.10); cysD (cauri_2334): Sulfate adenylyltransferase subunit 2 (EC 2.7.7.4); cysN (cauri_2333): Sulfate adenylyltransferase subunit 1 (EC 2.7.7.4).
- cg2679. Site: TAGACAGCACAGTCTA at -36 (score 5). Genes: cg2679 (cauri_2044): Conserved hypothetical protein.
- gltT. Sites: TGAACCGATCGGTATA at -72 (score 4.5); TATACAACACTGTCTA at -29 (score 4.8). Genes: gltT (cauri_0959): Predicted sodium:dicarboxylate symporter.
- cg2678-cg2677-cg2676-cg2675-cg2674. Site: TAGACTGTGCTGTCTA at -36 (score 5). Genes: cg2678 (cauri_2043): Predicted ABC transporter, substrate-binding protein; cg2677 (cauri_2042): Predicted ABC transporter, permease protein 1; cg2676 (cauri_2041): Predicted ABC transporter, permease protein 2; cg2675 (cauri_2040): Predicted ABC transporter, ATP-binding protein; cg2674 (cauri_2039): Conserved hypothetical protein.
- cysR. Sites: TAGACCATGATGTCTA at -40 (score 4.5); TAGACAATGCGGTCTG at -6 (score 4.7). Genes: cysR (cauri_0079): Sulphur metabolism transcriptional regulator CysR, ROK family.
- mcbR. Site: CATACCGGTTTGTCTA at -57 (score 4.4). Genes: mcbR (cauri_2422): Methionine biosynthesis transcriptional regulator McbR, TetR family.
- metF. Sites: TAGACAGCTTTGTACG at -182 (score 4.5); TGGACAGCTTGGTACG at -70 (score 4.3). Genes: metF (cauri_0019): 5,10-methylenetetrahydrofolate reductase (EC 1.5.1.20).
- hom-thrB. Site: TAGACAGCTCGTTCTG at -70 (score 4.6). Genes: hom (cauri_1049): Homoserine dehydrogenase (EC 1.1.1.3); thrB (cauri_1050): Homoserine kinase (EC 2.7.1.39).
- metB. Site: TGAACAGCTTGGTCTA at -28 (score 4.9). Genes: metB (cauri_2045): Cystathionine gamma-synthase (EC 2.5.1.48).
- cysJ. Site: CAGACAAAGCAGTCTT at -180 (score 4.3). Genes: cysJ (cauri_0664): Ferredoxin--NADP reductase (EC 1.18.1.2).
- metK-priA. Site: TAGACCGCTTGGTCTA at -97 (score 5.4). Genes: metK (cauri_1185): S-adenosylmethionine synthetase (EC 2.5.1.6); priA (cauri_1186): Helicase PriA essential for oriC/DnaA-independent DNA replication.
- metQ-metQ-metN-metI. Site: TAGACAAAGCGGTTCA at -101 (score 4.8). Genes: metQ (cauri_0499): Methionine ABC transporter substrate-binding protein; metQ (cauri_0498): Methionine ABC transporter substrate-binding protein; metN (cauri_0497): Methionine ABC transporter ATP-binding protein; metI (cauri_0496): Methionine ABC transporter permease protein.
